Srp19 (MGI:MGI:1913634)
GO-CAM causal activity model. Organism: Mus musculus.

Other statements:
- Srp19 (located in nucleolus) [sequence orthology: GO_REF:0000008]